NKX2-1
Type: protein
Organism: Homo sapiens
Identifier: P43699
Protein name: Homeobox protein Nkx-2.1

Targets:
- NKX2-1 increases the expression of SFTPB by transcriptional regulation (indirect). PMID 18003659
- NKX2-1 increases the expression of TPO by transcriptional regulation. PMID 27347897